S100A9: innate immunity interactions
Curated in InnateDB. Organism: Homo sapiens.

S100A4 and S100A9 physically associate with TLR4::LY96 heterodimer (physical association). affinity technology, PMID 23667563
S100A9 physically associates with TLR4::LY96 heterodimer (physical association). affinity technology, PMID 23667563